Organism: Homo sapiens
Source: Surfaceome, subclasses

Members (9):
1. PLXNA1, PLXNA2, PLXNA3, PLXNA4, PLXNB1, PLXNB2, PLXNB3, PLXNC1, PLXND1

Category: Other_receptors;Plexin